Organism: Mus musculus
Source: miRTarBase
Content: experimentally tested microRNA to target interactions; genes are those of the organism named

Repressed targets with strong evidence (1):
- Bax (BCL2-associated X protein): FACS, Luciferase reporter assay, Western blot; PMID 25552935

Weak evidence from HITS-CLIP, PMID 21258322 (3):
- Ifngr2 (interferon gamma receptor 2)
- Lrp2bp (Lrp2 binding protein)
- Pik3c2a (phosphatidylinositol-4-phosphate 3-kinase catalytic subunit type 2 alpha)

Weak evidence from HITS-CLIP, PMID 23142080 (2):
Agtrap, Fam168b

Weak evidence from HITS-CLIP, PMID 23597149 (3):
- Mup13 (major urinary protein 13)
- Mup7 (major urinary protein 7)
- Serpinf2 (serine (or cysteine) peptidase inhibitor, clade F, member 2)

Weak evidence from HITS-CLIP, PMID 25083871 (4):
Pdp2, Strbp, Myl6b, Dnajb1

microRNA: mmu-miR-467a-5p
